Caption: FAK can be activated in ischemic and hypoxic conditions; its downstream PI3K/AKT pathway is then activated through phosphorylation at the Tyr397 site, followed by mTOR/P70S6K activation. ERK1/2 can also be activated simultaneously. Both PI3K/AKT signalling and ERK1/2 are necessary for hypoxia-induced CF differentiation and ECM synthesis; this process also involves lysyl oxidase (LOX). Consequently, this response could be offset by FAK inhibitor.
Paper: Targeted inhibition of Focal Adhesion Kinase Attenuates Cardiac Fibrosis and Preserves Heart Function in Adverse Cardiac Remodeling. Jie Zhang, et al. Sci Rep. 2017;7:43146. PMC5320468, F7
Pathway figure: Targeted inhibition of Focal Adhesion Kinase Attenuates Cardiac Fibrosis and Preserves Heart Function in Adverse Cardiac Remodeling
